Pathways via which sarcopenia contributes to insulin resistance
Utilization of Hydroxyl-Methyl Butyrate, Leucine, Glutamine and Arginine Supplementation in Nutritional Management of Sarcopenia—Implications and Clinical Considerations for Type 2 Diabetes Mellitus Risk Modulation. Adeline Maykish, et al. J Pers Med. 2020 Mar;10(1):19. PMC7151606, Figure 1

Potential pathways via which sarcopenia contributes to insulin resistance. [+] signs indicate an induction in the process (biochemical pathway), all eventually leading to stimulation of insulin resistance N.B.: Triangular shapes (ramps) graphically conceptually denote increase (left to right) or decrease (right to left) in the outcome specified within (basal metabolic rate (BMR)).

Automatic matches of the figure's words to Homo sapiens gene names (unchecked): FBN1, CD36
